Automatic matches of the figure's words to Homo sapiens gene names (unchecked): TK2, DYRK2, STK17A, MMD, PARP1, RUFY2, PGD, MAST2, TWF1, TLK2, MKNK2, PTPN4, ZNF264, TNKS2, SCD, NUP160, TEX2, SNTB2, SGPP1, DCP2, SRSF1, EIF4G2, RRAGD, TYMS, NXPE3, PFAS, MCL1, REEP3, KDR, TARP, CCNJ, AGO1, CBX1, RORA, PERP, SKI, NUFIP2, SON, MTCH2, CLK3, SERP1, EFNB2, IFT52, IRAK1, EGFR, RAB10, LAMC1, VAMP3

Caption: Network of “Target-Pathway” in osteosarcoma (OS) based on the collected data from –. Red rhombus: Clinical drugs for the treatment of OS; Cyan rhombus: TCRD database; Pink circle: potential OS targets; Green polygon: miRNA involved with OS; Blue rectangle: signaling pathway; Yellow circle: tankyrase 2 (TNSK2).
Paper: Identification of Novel Target for Osteosarcoma by Network Analysis. Li-Qiang Zhi, et al. Med Sci Monit. 2018;24:5914-5924. PMC6120164, Figure 1
Pathway figure: Network of “Target-Pathway” in osteosarcoma (OS) based on the collected data from –
